PhnF regulon
Ralstonia eutropha JMP134, RegPrecise 3

Biological process: Phosphonate utilization
Regulator family: GntR/Others
Regulator locus tag: Reut_B4185
Regulog: PhnF - Ralstonia
Regulator type: Transcription factor
Regulation mode: repressor
Size: 11 genes in 2 operons
Method: comparative genomics reconstruction; positions are relative to the first gene's start codon

Regulated operons:
Operon phnF-phnM-rcsF-phnN
  Site: CCTATACGTCTATACGTGTAGA at -243 (score 6.7)
  phnF (Reut_B4185): Transcriptional regulator for phosphonate utilization, GntR family
  phnM (Reut_B4184): Alpha-D-ribose-1-methylphosphonate-5-triphosphate hydrolase
  rcsF (Reut_B4183): Protein RcsF involved in phosphonates utilization
  phnN (Reut_B4182): Ribose 1,5-bisphosphokinase activity (phosphoribosyl diphosphate forming)
Operon phnG-phnH-phnI-phnJ-phnK-phnL-phnM
  Site: TCTACACGTATAGACGTATAGG at -29 (score 6.7)
  phnG (Reut_B4186): Methylphosphonate degradation complex, carbon-phosphorus lyase subunit PhnG
  phnH (Reut_B4187): Methylphosphonate degradation complex, carbon-phosphorus lyase subunit PhnH
  phnI (Reut_B4188): Methylphosphonate degradation complex, carbon-phosphorus lyase subunit PhnI
  phnJ (Reut_B4189): Methylphosphonate degradation complex, carbon-phosphorus lyase subunit PhnJ
  phnK (Reut_B4190): Methylphosphonate degradation complex, carbon-phosphorus lyase subunit PhnK
  phnL (Reut_B4191): Methylphosphonate degradation complex, carbon-phosphorus lyase subunit PhnL
  phnM (Reut_B4192): Alpha-D-ribose-1-methylphosphonate-5-triphosphate hydrolase
